Rrp7a (MGI:MGI:1922028)
Organism: Mus musculus
Type: Gene Ontology causal activity model

Annotated activities:
- Rrp7a acts causally upstream of or within blastocyst formation [PMID 23211737]
Other statements:
- Rrp7a (located in cytoplasm) [PMID 23211737]